Hydralazine
Mus musculus, Comparative Toxicogenomics Database, MeSH D006830

Hydralazine results in increased expression of protein:
- Foxp3 (PMID 19109157)
- Il6 (PMID 19575532)

Hydralazine results in decreased susceptibility to protein modified form:
- Agt (PMID 21289285)

Interactions in context:
- Hydralazine inhibits the reaction [Ethanol results in increased expression of ATF3 mRNA] (PMID 28119953)
- Hydralazine inhibits the reaction [Ethanol results in increased expression of ATF4 mRNA] (PMID 28119953)
- Hydralazine inhibits the reaction [Ethanol results in increased cleavage of CASP12 protein] (PMID 28119953)
- Hydralazine inhibits the reaction [Ethanol results in increased expression of DDIT3 mRNA] (PMID 28119953)
- Hydralazine inhibits the reaction [Ethanol results in increased expression of DDIT3 protein] (PMID 28119953)
- Hydralazine inhibits the reaction [Ethanol results in increased expression of GPT protein] (PMID 28119953)
- Hydralazine inhibits the reaction [Ethanol results in increased expression of HSPA5 mRNA] (PMID 28119953)

Effects on cell and tissue processes:
- Hydralazine inhibits the reaction [Ethanol results in increased apoptotic process], in Liver (PMID 28119953)
- Hydralazine inhibits the reaction [Ethanol results in increased protein modification process], in Liver (PMID 28119953)
- Hydralazine results in decreased regulation of blood pressure, in Cardiovascular System (PMID 11131275)
- Hydralazine results in decreased regulation of blood pressure, in Blood Vessels (PMID 17208988)
- [Hydralazine co-treated with Hydrochlorothiazide] inhibits the reaction [AGT protein results in increased T cell migration], in Aorta (PMID 24347665)
- DMD protein affects the reaction [Hydralazine results in increased vasodilation], in Mesenteric Arteries (PMID 16148609)
- Hydralazine results in increased vasodilation, in Mesenteric Arteries (PMID 16148609)
